Beta-alanine biosynthesis I

Organism: Oryza sativa
Source: Plant Reactome R-OSA-1119567; GO: beta-alanine biosynthetic process (GO:0019483)

beta-alanine biosynthesis I
Developed by Gramene.org

Parent pathway: Amino acid biosynthesis

Steps, following the curated links (steps without a link are placed after those that make their inputs):

Reaction 1: Conversion of spermidine to spermine
Equation: SPM + H2O2 + 3-aminopropionaldehyde → O2 + SPN + H2O
Takes place in: cytosol
Catalyst: PAO1 [plasma membrane], spermine oxidase activity (EC 1.5.3.16)
Where:
  SPM = spermidine(3+)
  3-aminopropionaldehyde = 3-aminopropanal
  SPN = spermine(4+)
PMID: 24634478

Reaction 2: Conversion of spermine to spermidine
Equation: SPN + O2 + H2O → SPM + H2O2 + 3-aminopropionaldehyde
Takes place in: cytosol
Catalyst: PAO7 [plasma membrane], spermine oxidase activity (EC 1.5.3.16)
PMID: 24634478

Reaction 3: Conversion of spermidine to 1,3-diaminopropane
Equation: H2O + hydrogen acceptor + SPM → hydrogen donor + 4-aminobutanal + 1,3-diaminopropane
Takes place in: cytosol
Catalyst: PAO6 [plasma membrane], obsolete spermidine oxidase (propane-1,3-diamine-forming) activity (EC 1.5.3.14)
Spermidine is converted into 1,3-diaminopropane due to the enzymatic activity of polyamine oxidase.
Where:
  1,3-diaminopropane = trimethylenediamine
PMID: 28786735
Followed by: step 6

Reaction 4: 4-aminobutanal->1-pyrroline+H2O
Equation: 4-aminobutanal → 1-pyrroline + H2O
Takes place in: cytosol

Reaction 5: spermine+O2+H2O->1-(3-aminopropyl)-4-aminobutanal+1,3-diaminopropane+H2O2
Equation: SPN + O2 + H2O → 1-(3-aminopropyl)-4-aminobutanal + 1,3-diaminopropane + H2O2
Takes place in: cytosol
Spermine is converted into 1,3-diaminopropane due to the enzymatic activity of polyamine oxidase.
Followed by: step 6, step 8

Reaction 6: Conversion of 1,3-diaminopropane to 3-aminopropionaldehyde
Equation: 1,3-diaminopropane + H2O + O2 → 3-aminopropionaldehyde + NH3 + H2O2
Takes place in: cytosol
Catalyst: Amine oxidase, primary methylamine oxidase activity (EC 1.4.3.21)
Where:
  Amine oxidase = any of Amine oxidase (Os07g0572100), Amine oxidase (Os06g0338700), Amine oxidase (Os04g0136200), Amine oxidase (Os04g0269600), Amine oxidase (Os02g0593100)
Followed by: step 7

Reaction 7: Conversion of 3-aminopropionaldehyde to beta-alanine
Equation: 3-aminopropionaldehyde + NAD(P)+ + H2O → b-Ala + NAD(P)H
Takes place in: cytosol
Catalyst: Aldehyde dehydrogenase, aldehyde dehydrogenase (NAD+) activity (EC 1.2.1.3)
Where:
  NAD(P)+ = any of NAD+, NADP+
  b-Ala = beta-alanine zwitterion
  NAD(P)H = any of NADH, NADPH
  Aldehyde dehydrogenase = any of Aldehyde dehydrogenase (Os09g0440300), Aldehyde dehydrogenase (Os04g0540600)
PMID: 20634950
Leads on, in another pathway, to: Beta-alanine betaine biosynthesis; Beta-alanine methylation (in Beta-alanine betaine biosynthesis)

Reaction 8: 1-(3-aminopropyl)-4-aminobutanal->1-(3-aminopropyl)-pyrrolinium+H2O
Equation: 1-(3-aminopropyl)-4-aminobutanal → 1-(3-aminopropyl)-pyrrolinium + H2O
Takes place in: cytosol
Followed by: step 9

Reaction 9: 1-(3-aminopropyl)-pyrrolinium->1,5-diazabicyclononane
Equation: 1-(3-aminopropyl)-pyrrolinium → 1,5-diazabicyclononane
Takes place in: cytosol
Where:
  1,5-diazabicyclononane = diazabicyclononane

Participating genes (10): Os02g0593100, Os04g0136200, Os04g0269600, Os04g0540600, Os06g0338700, Os07g0572100, Os09g0440300, PAO1, PAO6, PAO7